MNXR177525: 3-oxo-stearoyl-[acyl-carrier protein] synthase

Reaction: malonyl-CoA (MNXM1106093) + O-(S-hexadecanoylpantetheine-4'-phosphoryl)-L-serine residue (MNXM728537) = CO2 (MNXM13) + 3-Oxostearoyl-[acp] (MNXM725970) + CoA (MNXM727276)
Not balanced or not checked.
Compounds:
- malonyl-CoA (MNXM1106093; chebi:57384), C24H33N7O19P3S, charge -5, SMILES CC(C)(COP(=O)([O-])OP(=O)([O-])OC[C@H]1O[C@@H](N2C=NC3=C2N=CN=C3N)[C@H](O)[C@@H]1OP(=O)([O-])[O-])[C@@H](O)C(=O)NCCC(=O)NCCSC(=O)CC(=O)[O-]
- O-(S-hexadecanoylpantetheine-4'-phosphoryl)-L-serine residue (MNXM728537; chebi:78483), C30H55N3O9PS*2, charge -1, SMILES [*]N[C@@H](COP(=O)([O-])OCC(C)(C)[C@@H](O)C(=O)NCCC(=O)NCCSC(=O)CCCCCCCCCCCCCCC)C([*])=O
- CO2 (MNXM13; chebi:16526), CO2, charge 0, SMILES O=C=O
- 3-Oxostearoyl-[acp] (MNXM725970; seedM:cpd14938)
- CoA (MNXM727276; chebi:57287), C21H32N7O16P3S, charge -4, SMILES CC(C)(COP(=O)([O-])OP(=O)([O-])OC[C@H]1O[C@@H](N2C=NC3=C2N=CN=C3N)[C@H](O)[C@@H]1OP(=O)([O-])[O-])[C@@H](O)C(=O)NCCC(=O)NCCS
EC numbers: 2.3.1.41 (beta-ketoacyl-[acyl-carrier-protein] synthase I)

The same reaction in each source database:
- ModelSEED rxn25716 (3-oxo-stearoyl-[acyl-carrier protein] synthase; RXN-9632.c): 2 H+ + Malonyl-CoA + Palmitoyl-ACP = CoA + CO2 + 3-Oxostearoyl-[acp]
- ModelSEED rxn25717 (3-oxo-stearoyl-[acyl-carrier protein] synthase; RXN-9632.d): 2 H+ + Malonyl-CoA + Palmitoyl-ACP = CoA + CO2 + 3-Oxostearoyl-[acp]
- ModelSEED rxn38500 (3-oxo-stearoyl-[acyl-carrier protein] synthase; RXN-9632.e): 2 H+ + Malonyl-CoA + Palmitoyl-ACP = CoA + CO2 + 3-Oxostearoyl-[acp]
